IL5RA: innate immunity interactions
Curated in InnateDB. Organism: Homo sapiens.

Complex of 3 interactors (physical association; IL5 dna). protein cross-linking with a bifunctional reagent, kidney cell line, PMID 1495999
IL5RA interacts with IL5 (physical association; IL5 dna). cosedimentation in solution, PMID 7721873; isothermal titration calorimetry, PMID 7721873
IL5RA interacts with IL5 (physical association; IL5 dna). cross-linking study, PMID 1495999; protein cross-linking with a bifunctional reagent, PMID 1732409; pull down, PMID 7721873; pull down, PMID 1732409; pull down, PMID 7957082; surface plasmon resonance, PMID 22153509; electrophoretic mobility shift assay, PMID 1495999